Receptor: Cd6
Organism: Mus musculus
Protein name: T-cell differentiation antigen CD6

Ligands in cell-cell communication lists:
1. Alcam (CD166 antigen): listed by Baccin 2020, ConnectomeDB2025, LIANA mouse consensus, NicheNet v1; inferred from the human pair; membrane ligand; curators' verdict: correct; PMID 16352806, 24496453
2. Cd72 (B-cell differentiation antigen CD72): listed by ConnectomeDB2025; inferred from the human pair; PMID 39026665
3. Cdcp1 (CUB domain-containing protein 1): listed by ConnectomeDB2025; PMID 28760953, 39455095
4. Lgals3 (Galectin-3): listed by NicheNet v1; predicted